TNFSF12 (tumor necrosis factor (ligand) superfamily, member 12)
Signalling relations curated in SPIKE. Organism: Homo sapiens.

- Interacts with: AGGF1 (IP) [PMID 16189514]; TNFRSF12A (IP) [PMID 16189514]